G protein complex (HDAC5, GNB1, GNG2)

Organism: Homo sapiens

Subunits
Guanine nucleotide-binding protein G(I)/G(S)/G(T) subunit beta-1 (GNB1, UniProt P62873). Guanine nucleotide-binding proteins (G proteins) are involved as a modulator or transducer in various transmembrane signaling systems. The beta and gamma chains are required for the GTPase activity, for replacement of GDP by GTP, and for G protein-effector interaction.
Gγ (GNG2, UniProt P59768). Guanine nucleotide-binding protein G(I)/G(S)/G(O) subunit gamma-2 is a guanine nucleotide-binding proteins (G protein) involved as a modulator or transducer in various transmembrane signaling systems. The beta and gamma chains are required for the GTPase activity, for replacement of GDP by GTP, and for G protein- effector interaction
Histone deacetylase 5 (HDAC5, UniProt Q9UQL6), EC 3.5.1.98. Responsible for the deacetylation of lysine residues on the N-terminal part of the core histones (H2A, H2B, H3 and H4). Histone deacetylation gives a tag for epigenetic repression and plays an important role in transcriptional regulation, cell cycle progression and developmental events. Histone deacetylases act via the formation of large multiprotein complexes. Involved in muscle maturation by repressing transcription of myocyte enhancer MEF2C. During muscle differentiation, it shuttles into the cytoplasm, allowing the expression of myocyte enhancer factors